Pathway figure: General biosynthetic pathway for vitamin E in plants []
Paper: Rice Secondary Metabolites: Structures, Roles, Biosynthesis, and Metabolic Regulation. Weixuan Wang, et al. Molecules. 2018 Dec;23(12):3098. PMC6320963, F14
Possible Homo sapiens genes, matched automatically to the figure's text: NDUFA5, SERPINC1, GCGR

Caption: General biosynthetic pathway for vitamin E in plants []. Abbreviations: T3, tocotrienol; Toc, tocopherol; FOH, farnesol; GGOH, geranylgeraniol; FPP, farnesyl pyrophosphate; GGPP, geranylgeranyl pyrophosphate; PPP, phytyl pyrophosphate; HGA, homogentisic acid; MGGBQ, 2-methyl-6-geranylgeranylbenzoquinol; DMGGBQ, 2,3-dimethyl-6-geranylgeranylbenzoquinol; MPBQ, 2-methyl-6-phytylbenzoquinol; DMPBQ, 2,3-dimethyl-6-phytylbenzoquinol. The enzymes HGGT, GGR, VTE2-1,2, T3/Toc methyltransferase (VTE3 and VTE4), T3/Toc cyclase (VTE1), pheophytinase, and phytol kinase (VTE5) are believed to be involved in vitamin E biosynthesis.
